Reaction: CO2 + (2-hydroxyphenyl)acetate = 3-phenylpyruvate + O2
Mass and charge balanced.
Compounds:
- CO2 (MNXM13; chebi:16526), CO2, charge 0, SMILES O=C=O
- (2-hydroxyphenyl)acetate (MNXM2160; chebi:62423), C8H7O3, charge -1, SMILES O=C([O-])CC1=CC=CC=C1O
- 3-phenylpyruvate (MNXM730221; chebi:18005), C9H7O3, charge -1, SMILES O=C([O-])C(=O)CC1=CC=CC=C1
- O2 (MNXM735438; chebi:15379), O2, charge 0, SMILES O=O

The same reaction in each source database:
- BiGG: CO2 CO2 + 2-Hydroxyphenylacetate = O2 O2 + Phenylpyruvate
- KEGG: Phenylpyruvate + Oxygen <=> 2-Hydroxyphenylacetate + CO2
- MetaCyc: 3-phenyl-2-oxopropanoate + dioxygen => (2-hydroxyphenyl)acetate + CO2
- Rhea: 3-phenylpyruvate + O2 = (2-hydroxyphenyl)acetate + CO2
- SABIO-RK: O2 + Phenylpyruvate = CO2 + 2-Hydroxyphenylacetate
- ModelSEED: O2 + Phenylpyruvate = CO2 + 2-Hydroxyphenylacetate
- VMH: O2 + keto-phenylpyruvate => Carbon dioxide + 2-Hydroxyphenylacetate

Names: Phenylpyruvate:oxygen oxidoreductase (hydroxylating,decarboxylating); phenylpyruvate:oxygen oxidoreductase (hydroxylating,decarboxylating); 2-oxo-3-phenylpropanoate dioxygenase; R01372; phenylpyruvate dioxygenase; rxn643_m; RXN-10815.d; RXN-10815.e; 4-hydroxyphenylpyruvate dioxygenase
EC numbers: 1.13.11.27 (4-hydroxyphenylpyruvate dioxygenase)
Source identifiers: BiGG PPOR, KEGG R01372, MetaCyc RXN-10815, Rhea 31107, SABIO-RK 1574, ModelSEED rxn00999, ModelSEED rxn33629, ModelSEED rxn38313, ModelSEED rxn38314, VMH PPOR
MetaNetX MNXR126511
